P2RY10
Class: G protein-coupled receptor
Family: Class A Orphans with emerging pharmacology
Genes: human P2RY10; mouse P2ry10; rat P2ry10

Ligands:
1. Endogenous: LPA (agonist, selective; pEC50 6.9; human; PMID 18466763)
2. Endogenous: sphingosine 1-phosphate (agonist, selective; pEC50 7.3; human; PMID 18466763)
3. JTE-013 (antagonist; human; PMID 18466763)
4. dioctanoylglycerol pyrophosphate (antagonist; human; PMID 18466763)